Picrocrocin (cpd17315) in ModelSEED biochemistry

formula C16H26O7, charge 0; SMILES CC1=C(C=O)C(C)(C)C[C@H](O[C@@H]2O[C@H](CO)[C@@H](O)[C@H](O)[C@H]2O)C1; InChIKey WMHJCSAICLADIN-WYWSWGBSSA-N

KEGG C17055; MetaCyc CPD-8668

Formed in:
- (3S)-3-Hydroxycyclocitral + UDP-GLUCOSE <=> UDP + H+ + Picrocrocin (rxn24954, EC 2.4.1.-)
- UDP-glucose + (3S)-3-Hydroxycyclocitral <=> UDP + H+ + Picrocrocin (rxn37360, EC 2.4.1.-)
Consumed in:
- Picrocrocin + deltaH <=> D-Glucose + Safranal (rxn41639, EC 4.2.99.-)